# 2-Deoxy-D-ribose 1,5-bisphosphate
KEGG compound C04175

## Properties
Formula: C5H12O10P2
Exact mass: 293.9906
Mol weight: 294.09

## Cross-references
PubChem: 6854
ChEBI: 28767
J-GLOBAL: J2.747.140D
